Organism: Homo sapiens
Category: Drug Action

## Proteins
Tropomyosin alpha-1 chain (TPM1, P09493); Tropomyosin beta chain (TPM2, P07951); Beta-1 adrenergic receptor (ADRB1, P08588); Ryanodine receptor 2 (RYR2, Q92736); cAMP-dependent protein kinase type I-alpha regulatory subunit (PRKAR1A, P10644); Sodium/calcium exchanger 1 (SLC8A1, P32418); Sarcoplasmic/endoplasmic reticulum calcium ATPase 2 (ATP2A2, P16615); cAMP-dependent protein kinase catalytic subunit alpha (PRKACA, P17612)

## Compounds and other labels in the diagram
Activation; Adenosine diphosphate; Adenosine triphosphate; Calcium; Epinephrine; Nadolol; Phosphate; Propranolol; Sodium; Troponin; Water

## Description
Nadolol is a non-selective beta blocker. It can be administered orally, where it passes through hepatic portal circulation, and enters the bloodstream and travels to act on cardiomyocytes. In bronchial and vascular smooth muscle, nadolol can compete with epinephrine for beta-2 adrenergic receptors. By competing with catecholamines for adrenergic receptors, it inhibits sympathetic stimulation of the heart. The reduction of neurotransmitters binding to beta receptor proteins in the heart inhibits adenylate cyclase type 1. Because adenylate cyclase type 1 typically activates cAMP synthesis, which in turn activates PKA production, which then activates SRC and nitric oxide synthase, its inhibition causes the inhibition of cAMP, PKA, SRC and nitric oxide synthase signaling. Following this chain of reactions, we see that the inhibition of nitric oxide synthase reduces nitric oxide production outside the cell which results in vasoconstriction. On a different end of this reaction chain, the inhibition of SRC in essence causes the activation of Caspase 3 and Caspase 9. The net result of all these reactions is a decreased sympathetic effect on cardiac cells, causing the heart rate to slow and arterial blood pressure to lower; thus, nadolol administration and binding reduces resting heart rate, cardiac output, afterload, blood pressure and orthostatic hypotension. By prolonging diastolic time, it can prevent re-infarction. One potentially less than desirable effect of non-selective beta blockers like nadolol is the bronchoconstrictive effect exerted by antagonizing beta-2 adrenergic receptors in the lungs. Clinically, it is used to increase atrioventricular block to treat supraventricular dysrhythmias. Nadolol also reduce sympathetic activity and is used to treat hypertension, angina, migraine headaches, and hypertrophic subaortic stenosis. Some side effects of using nadolol may include blurred vision, chest pain, dizziness, and irregular breathing.

## References
PMID 29126136, PMID 2478982, PMID 7744100, PMID 10441323, PMID 10441324, PMID 2844796, PMID 1374913, PMID 11241183, PMID 14702039, PMID 15046072, PMID 8809036

Pathway: Nadolol B1-Adrenergic Cardiac Muscle Relaxation Action Pathway (SMP0126214)